Regulon: LldR regulon
Species: Mycobacterium sp. JLS
Database: RegPrecise 3
Biological process: Lactate utilization
Effector: L-lactate
Regulator family: GntR/Others
Regulator locus tag: Mjls_4765
Regulog: LldR - Mycobacteriaceae
Regulator type: Transcription factor
Size: 4 genes in 2 operons
Method: comparative genomics reconstruction; positions are relative to the first gene's start codon

Regulated operons:
Operon lldR
  Sites: TGTGGTCTGACCACA at -23 (score 6.2); TGTGGTCGGACCACA at 1 (score 6)
  lldR (Mjls_4765): Lactate-responsive regulator LldR in Actinobacteria, GntR family
Operon lldE-lldF-lldG
  Sites: TGTGGTCCGACCACA at -60 (score 6); TGTGGTCAGACCACA at -36 (score 6.2)
  lldE (Mjls_4766): L-lactate dehydrogenase, Fe-S oxidoreductase subunit LldE
  lldF (Mjls_4767): L-lactate dehydrogenase, Iron-sulfur cluster-binding subunit LldF
  lldG (Mjls_4768): L-lactate dehydrogenase, subunit LldG
